Reaction: alpha-Fuc-(1->4)-[beta-Gal-(1->3)]-beta-GlcNAc-(1->3)-beta-Gal-(1->4)-beta-Glc-(1->1')-Cer (MNXM41297) [side 1] = alpha-Fuc-(1->4)-[beta-Gal-(1->3)]-beta-GlcNAc-(1->3)-beta-Gal-(1->4)-beta-Glc-(1->1')-Cer (MNXM41297) [side 2]
Mass and charge balanced. Transport between compartments.
Compounds:
- alpha-Fuc-(1->4)-[beta-Gal-(1->3)]-beta-GlcNAc-(1->3)-beta-Gal-(1->4)-beta-Glc-(1->1')-Cer (MNXM41297; chebi:28246)

The same reaction in each source database:
- BiGG: Lea glycolipid [model boundary] = Lea glycolipid [extracellular]
- BiGG: Lea glycolipid [cytosol] = Lea glycolipid [extracellular]
- BiGG: Lea glycolipid [cytosol] = Lea glycolipid [Golgi]

Names: Lea glycolipid exchange; Blood group intracellular transport

Source identifiers: BiGG EX_fuc14galacglcgalgluside_cho_e, BiGG FUC14GALACGLCGALGLUSIDEte_cho, BiGG FUC14GALACGLCGALGLUSIDEtg_cho
MetaNetX MNXR99677
